Caranine (cpd05428) in ModelSEED biochemistry

formula C16H18NO3, charge 1, mass 271.0; SMILES O[C@@H]1CC=C2CC[NH+]3Cc4cc5c(cc4[C@H]1[C@@H]23)OCO5; InChIKey XKYSLILSDJBMCU-DAXOMENPSA-O

KEGG C08521; MetaCyc CPD-19463

Formed in:
- O2 + Reduced flavin + (1S,15R,16S)-4-methoxy-9-azatetracyclo[7.6.1.02,7.012,16]hexadeca-2,4,6,12-tetraene-5,15-diol <=> 2 H2O + H+ + Caranine + Flavin (rxn44993)
Consumed in:
- NADPH + O2 + H+ + Caranine => H2O + NADP + Lycorine (rxn42351)